LCE2B (Homo sapiens): relations recorded in Comparative Toxicogenomics Database
Pathway Commons computed the links between genes from records about chemicals. Many just mean that two genes share a chemical or a treatment in the cited papers.

LCE2B is affected by 2,3,7,8-tetrachlorodibenzodioxine [PMID 21835898]; Arsenic [PMID 25304211, 32525701]; CGP 52608 [PMID 28238834]; Lactic Acid [PMID 30851411]; Manganese [PMID 17175027]; Resveratrol [PMID 23557933]; aflatoxin B1 [PMID 27153756]; all-trans-retinoic acid [PMID 25240866]; benzo[a]pyrene [PMID 27901495]; cadmium atom [PMID 35301059]; hydroquinone [PMID 25240866, 31256213]; manganese(II) chloride [PMID 17175027]; sodium dodecyl sulfate [PMID 25240866, 31734321].
LCE2B is in a complex with RORA.